Eif1ax (MGI:MGI:1913485 )
GO-CAM causal activity model. Organism: Mus musculus.

Activities:
1. protein binding, enabled by Eif1ax [PMID 34354145]
   input: Ypel4 [PMID 34354145]

Gene products: Eif1ax, Ypel4